MNXR170265: reaction in the MetaNetX namespace

Reaction: CDP-choline (MNXM1103046) + 1-O-hexadecyl-2-acetyl-sn-glycerol (MNXM145538) = CMP (MNXM1103302) + H(+) (MNXM1) + 1-O-hexadecyl-2-acetyl-sn-glycero-3-phosphocholine (MNXM732195)
Mass and charge balanced.
Compounds:
- CDP-choline (MNXM1103046; chebi:58779), C14H25N4O11P2, charge -1, SMILES C[N+](C)(C)CCOP(=O)([O-])OP(=O)([O-])OC[C@H]1O[C@@H](N2C=CC(N)=NC2=O)[C@H](O)[C@@H]1O
- 1-O-hexadecyl-2-acetyl-sn-glycerol (MNXM145538; chebi:75936), C21H42O4, charge 0, SMILES CCCCCCCCCCCCCCCCOC[C@H](CO)OC(C)=O
- CMP (MNXM1103302; chebi:60377), C9H12N3O8P, charge -2, SMILES NC1=NC(=O)N([C@@H]2O[C@H](COP(=O)([O-])[O-])[C@@H](O)[C@H]2O)C=C1
- H(+) (MNXM1; mnx:PROTON), H, charge 1, SMILES [H+]
- 1-O-hexadecyl-2-acetyl-sn-glycero-3-phosphocholine (MNXM732195; chebi:44811), C26H54NO7P, charge 0, SMILES CCCCCCCCCCCCCCCCOC[C@H](COP(=O)([O-])OCC[N+](C)(C)C)OC(C)=O

The same reaction in each source database:
- Rhea 54348: 1-O-hexadecyl-2-acetyl-sn-glycerol + CDP-choline = 1-O-hexadecyl-2-acetyl-sn-glycero-3-phosphocholine + CMP + H(+)
